MNXR155060: Cytochrome b6/f complex periplasm

Reaction: Plastosemiquinone located at the stromal side of the Cytochrome-b6/f complex (MNXM1094028) = Plastoquinone (MNXM145596)
Not balanced or not checked.

The same reaction in each source database:
- BiGG CBFCpd (Cytochrome b6/f complex periplasm): Plastoquinone = Plastosemiquinone located at the stromal side of the Cytochrome-b6/f complex
- BiGG CBFCud (Cytochrome b6/f complex): Plastoquinone = Plastosemiquinone located at the stromal side of the Cytochrome-b6/f complex
